MNXR194281: reaction in the MetaNetX namespace

Reaction: L-tyrosyl-[protein] + 2 O2 = L-topaquinyl-[protein] + H2O2
Not balanced or not checked.
Compounds:
- L-tyrosyl-[protein] (MNXM1089928; rheaG:10136)
- O2 (MNXM735438; chebi:15379), O2, charge 0, SMILES O=O
- L-topaquinyl-[protein] (MNXM1135003; rheaG:16601)
- H2O2 (MNXM732620; chebi:16240), H2O2, charge 0, SMILES [H]OO[H]

The same reaction in each source database:
- Rhea 64464: L-tyrosyl-[protein] + 2 O2 = L-topaquinyl-[protein] + H2O2 + H(+)
